DNA interstrand crosslink repair and cancer
DNA interstrand crosslink repair and cancer. Andrew J. Deans, et al. Nat Rev Cancer. ;11(7):467-480. PMC3560328, F4

In wild-type cells, interstrand crosslinks (ICLs) can be repaired by homologous recombination (HR) or non-homologous end joining (NHEJ). The Fanconi anaemia (FA) pathway, however, promotes HR-dependent stabilization of the replication fork and DNA repair. In FA cells, double-strand breaks (DSBs) are frequently created that can be repaired by either HR or NHEJ. Because the DSB is one ended, NHEJ does not have a natural substrate to rejoin so these breaks can remain unrepaired (generating chromatid breaks) or may ligate with a DSB in a different chromosome (generating radial chromosomes). Suppression of NHEJ by deleting a component of this pathway or by using DNA-dependent protein kinase catalytic subunit (DNA-PKcs) inhibitors promotes the repair of the DSBs by FA-independent pathways of HR (dashed arrow).

Possible Homo sapiens genes, matched automatically to the figure's text: MUS81, EME1, FAN1
